EC 2.5.1.156: geranylfarnesylglycerol-phosphate geranylfarnesyltransferase

Reaction catalysed:
- sn-3-(O-farnesylgeranyl)glycerol 1-phosphate + (2E,6E,10E,14E)-geranylfarnesyl diphosphate = 2,3-bis-O-(geranylfarnesyl)-sn-glycerol 1-phosphate + diphosphate
Other names: 2,3-bis-O-(farnesylgeranyl)-sn-glycerol 1-phosphate synthase; 2,3-di-O-farnesylgeranylglyceryl synthase; DGFGP synthase
Comments:
- The enzyme, characterized from the archaeon Aeropyrum pernix, carries out the second prenyltransfer reaction involved in the formation of C25,C25 membrane diether-lipids in some archaea.
- Requires a divalent metal cation, such as Mg(2+).
- The enzyme cannot accept sn-3-(O-geranylgeranyl)glycerol 1-phosphate as the prenyl donor. cf. EC 2.5.1.42.
Class: Transferases (EC 2.-.-.-) > Transferring alkyl or aryl groups, other than methyl groups (EC 2.5.-.-) > Transferring alkyl or aryl groups, other than methyl groups (EC 2.5.1.-)
Rhea reactions: sn-3-(O-farnesylgeranyl)glycerol 1-phosphate + (2E,6E,10E,14E)-geranylfarnesyl diphosphate = 2,3-bis-O-(geranylfarnesyl)-sn-glycerol 1-phosphate + diphosphate (RHEA:73835)
